S-adenosyl-L-methionine:(R)-reticuline 7-O-methyltransferase
KEGG reaction R08788

[Equation]
(R)-Reticuline + S-Adenosyl-L-methionine <=> Laudanine + S-Adenosyl-L-homocysteine

[Compounds]
- S-Adenosyl-L-methionine (C00019, C15H22N6O5S)
- S-Adenosyl-L-homocysteine (C00021, C14H20N6O5S)
- (R)-Reticuline (C05178, C19H23NO4)
- Laudanine (C17592, C20H25NO4)

[Substrate-product pairs]
- S-Adenosyl-L-methionine / S-Adenosyl-L-homocysteine (RC00003)
- (R)-Reticuline / Laudanine (RC00392)

[Pathways]
- Isoquinoline alkaloid biosynthesis (map00950)
- Biosynthesis of secondary metabolites (map01110)

[Enzymes]
- (R,S)-reticuline 7-O-methyltransferase (EC 2.1.1.291)

[Orthologs]
- (R,S)-reticuline 7-O-methyltransferase (PSOMT1, K13390)

[Cross-references]
- RHEA: 38910
